MNXR194246: reaction in the MetaNetX namespace

Reaction: L-alanine (MNXM1105732) + 3-phenylpropanal (MNXM117611) = 3-phenylpropylamine (MNXM1115705) + pyruvate (MNXM23)
Mass and charge balanced.

The same reaction in each source database:
- Rhea 64300: 3-phenylpropylamine + pyruvate = 3-phenylpropanal + L-alanine
